# (-)-Perillyl alcohol
KEGG compound C02452
Also called: Perillyl alcohol; (S)-Perillyl alcohol; [(4S)-4-(Prop-1-en-2-yl)cyclohex-1-en-1-yl]methanol; p-Mentha-1,8-dien-7-ol; (-)-Perillylalcohol

## Properties
* Formula: C10H16O
* Exact mass: 152.1201
* Mol weight: 152.23

## Reactions
* (S)-Limonene + [Reduced NADPH---hemoprotein reductase] + Oxygen <=> (-)-Perillyl alcohol + [Oxidized NADPH---hemoprotein reductase] + H2O (R02470, EC 1.14.14.52)
* (-)-Perillyl alcohol + NAD+ <=> Perillyl aldehyde + NADH + H+ (R03945, EC 1.1.1.144)
* (S)-Limonene + H2O + Acceptor <=> (-)-Perillyl alcohol + Reduced acceptor (R12591, EC 1.17.99.8)

## Pathways
* Monoterpenoid biosynthesis (map00902)
* Limonene and pinene degradation (map00903)
* Biosynthesis of secondary metabolites (map01110)

## Classification
* Lipids > PR  Prenol lipids > PR01 Isoprenoids > PR0102 C10 isoprenoids (monoterpenes) > PR010209 Menthane monoterpenoids
* Phytochemical compounds > Terpenoids > Monoterpenoids (C10) > Cyclic monoterpenes

## Cross-references
* CAS: 18457-55-1
* PubChem: 5472
* LIPIDMAPS: LMPR0102090008
* KNApSAcK: C00010885
* NIKKAJI: J86.014J
